alpha-Eleostearic acid (cpd05230) in ModelSEED biochemistry

formula C18H29O2, charge -1, mass 277.0; SMILES CCCC/C=C/C=C/C=C\CCCCCCCC(=O)[O-]; InChIKey CUXYLFPMQMFGPL-WPOADVJFSA-M

Synonyms: (9Z,11E,13E)-9,11,13-Octadecatrienoic acid; (9Z,11E,13E)-Octadecatrienoic acid; (9Z,11E,13E)-octadecatri-9,11,13-enoate; (9Z,11E,13E)-octadecatri-9,11,13-enoic acid; (9Z,11E,13E)-octadecatrienoate; (9Z,11E,13E)-octadecatrienoic acid; (Z,E,E)-octadeca-9,11,13-trienoic acid; 9-cis,11-trans,13-trans-octadecatrienoic acid

KEGG C08315; MetaCyc CPD-8231

Formed in:
- Linoleate <=> 2 H+ + alpha-Eleostearic acid (rxn24908)
- H2O + NADP + 9-octadecenal <=> NADPH + 6 H+ + alpha-Eleostearic acid (rxn36462, EC 1.2.1.5)
- H2O + NAD + 9-octadecenal <=> NADH + 6 H+ + alpha-Eleostearic acid (rxn36463, EC 1.2.1.5)